Heptachlor
Homo sapiens, Comparative Toxicogenomics Database, MeSH D006533

Heptachlor results in increased expression of mRNA:
- ACTA2, SMAD2, SMAD3, TGFB1 (PMID 30719927)
- COL1A1, ITGA5, VIM (PMID 22902829)
- ABCB1, ABCC2 (PMID 24464585)

Heptachlor results in decreased expression of protein:
- MAP2K1, MAP3K1, MAPK1, MAPK3 (PMID 9704902)
- CDH1 (PMID 22902829)
- GJA1 (PMID 8738476)
- RB1 (PMID 10048758)
- TP53 (PMID 9544696)

Heptachlor results in decreased activity of protein:
- ABCC2, ABCG2, SLC22A1 (PMID 24464585)
- CYP19A1 (PMID 16996190)
- PI4KA (PMID 14994277)

Heptachlor results in increased expression of protein:
- CTNNB1, FN1, VIM (PMID 22902829)
- ACTA2 (PMID 30719927)

Heptachlor results in decreased expression of mRNA:
- ALB, CDH1 (PMID 22902829)
- HRAS (PMID 1771636)
- SLC10A1 (PMID 24464585)

Heptachlor results in increased activity of protein:
- ESR1 (PMID 26022396)
- ESR2 (PMID 15064155)
- NR1I3 (PMID 28927721)
- PI4KA (PMID 14994277)

Heptachlor results in increased expression of protein modified form:
- SMAD2, SMAD3 (PMID 30719927)

Heptachlor results in increased phosphorylation of protein:
- JUN (PMID 15888667)

Interactions in context:
- Heptachlor inhibits the reaction [Dihydrotestosterone results in increased activity of AR protein] (PMID 26022396)
- [Insecticides results in increased abundance of Heptachlor] which affects the methylation of ATP8B1 gene (PMID 34516295)
- Heptachlor inhibits the reaction [CDH1 protein binds to CTNNB1 protein] (PMID 22902829)
- [Insecticides results in increased abundance of Heptachlor] which affects the methylation of EXOC5 gene (PMID 34516295)
- [Insecticides results in increased abundance of Heptachlor] which affects the methylation of LINC00881 gene (PMID 34516295)
- Heptachlor promotes the reaction [[4-(5-benzo(1,3)dioxol-5-yl-4-pyridin-2-yl-1H-imidazol-2-yl)benzamide co-treated with LDN 193189] results in increased expression of MAP2 mRNA] (PMID 32949729)
- Heptachlor results in increased phosphorylation of and results in increased activity of MAP2K1 protein (PMID 15888667)
- Heptachlor results in increased phosphorylation of and results in increased activity of MAP2K2 protein (PMID 15888667)
- calphostin C inhibits the reaction [Heptachlor results in increased phosphorylation of MAPK1 protein] (PMID 15888667)
- geldanamycin inhibits the reaction [Heptachlor results in increased phosphorylation of MAPK1 protein] (PMID 15888667)
- Heptachlor results in increased phosphorylation of and results in increased activity of MAPK1 protein (PMID 15888667, 9704902)
- U 0126 inhibits the reaction [Heptachlor results in increased phosphorylation of MAPK1 protein] (PMID 15888667)
- calphostin C inhibits the reaction [Heptachlor results in increased phosphorylation of MAPK3 protein] (PMID 15888667)
- geldanamycin inhibits the reaction [Heptachlor results in increased phosphorylation of MAPK3 protein] (PMID 15888667)
- Heptachlor results in increased phosphorylation of and results in increased activity of MAPK3 protein (PMID 15888667, 9704902)
- U 0126 inhibits the reaction [Heptachlor results in increased phosphorylation of MAPK3 protein] (PMID 15888667)
- Heptachlor inhibits the reaction [[4-(5-benzo(1,3)dioxol-5-yl-4-pyridin-2-yl-1H-imidazol-2-yl)benzamide co-treated with LDN 193189] results in decreased expression of NANOG mRNA] (PMID 32949729)
- Heptachlor binds to and results in increased activity of NR1I2 protein (PMID 21115097)
- Heptachlor inhibits the reaction [[4-(5-benzo(1,3)dioxol-5-yl-4-pyridin-2-yl-1H-imidazol-2-yl)benzamide co-treated with LDN 193189] results in increased expression of PAX6 mRNA] (PMID 32949729)
- Heptachlor inhibits the reaction [16 alpha-ethyl-21-hydroxy-19-nor-4-pregnene-3,20-dione results in increased activity of PGR protein] (PMID 26022396)
- Heptachlor inhibits the reaction [[4-(5-benzo(1,3)dioxol-5-yl-4-pyridin-2-yl-1H-imidazol-2-yl)benzamide co-treated with LDN 193189] results in decreased expression of POU5F1 mRNA] (PMID 32949729)
- Heptachlor results in increased phosphorylation of and results in increased activity of RAF1 protein (PMID 15888667)

Effects on cell and tissue processes:
- Heptachlor affects ATP metabolic process, in Induced Pluripotent Stem Cells (PMID 32949729)
- Heptachlor affects ATP metabolic process, in Neural Stem Cells (PMID 32949729)
- [Heptachlor affects ATP metabolic process] which results in decreased abundance of Adenosine Triphosphate, in Induced Pluripotent Stem Cells (PMID 32949729)
- [Heptachlor affects ATP metabolic process] which results in decreased abundance of Adenosine Triphosphate, in Neural Stem Cells (PMID 32949729)
- Heptachlor affects DNA methylation on cytosine within a CG sequence, in Blood Cells (PMID 34516295)
- Heptachlor results in increased glutathione metabolic process, in Kidney Tubules, Proximal, Epithelial Cells, Cell Line, Transformed (PMID 30719927)
- [Heptachlor results in increased glutathione metabolic process] which results in decreased abundance of Glutathione, in Kidney Tubules, Proximal, Epithelial Cells, Cell Line, Transformed (PMID 30719927)
- [Acetylcysteine results in increased positive regulation of glutathione biosynthetic process] inhibits the reaction [Heptachlor results in increased lipid oxidation], in Kidney Tubules, Proximal, Epithelial Cells, Cell Line, Transformed (PMID 30719927)
- [Acetylcysteine results in increased positive regulation of glutathione biosynthetic process] inhibits the reaction [[Heptachlor results in increased lipid oxidation] which results in increased abundance of Malondialdehyde], in Kidney Tubules, Proximal, Epithelial Cells, Cell Line, Transformed (PMID 30719927)
- Heptachlor results in increased lipid oxidation, in Kidney Tubules, Proximal, Epithelial Cells, Cell Line, Transformed (PMID 30719927)
- [Heptachlor results in increased lipid oxidation] which results in increased abundance of Malondialdehyde, in Kidney Tubules, Proximal, Epithelial Cells, Cell Line, Transformed (PMID 30719927)
- [Heptachlor results in increased NADPH oxidation] which results in increased NAD(P)H oxidase H2O2-forming activity, in Kidney Tubules, Proximal, Epithelial Cells, Cell Line, Transformed (PMID 30719927)
- Heptachlor results in increased NADPH oxidation, in Kidney Tubules, Proximal, Epithelial Cells, Cell Line, Transformed (PMID 30719927)
- Heptachlor results in increased negative regulation of cell population proliferation, in Induced Pluripotent Stem Cells (PMID 32949729)
- Heptachlor results in increased negative regulation of cell population proliferation, in Neural Stem Cells (PMID 32949729)
- Heptachlor results in increased negative regulation of DNA-binding transcription factor activity, in Osteoblasts, Cell Line, Tumor (PMID 26022396)
- [Heptachlor results in increased negative regulation of DNA-binding transcription factor activity] which results in decreased susceptibility to Dihydrotestosterone, in Osteoblasts, Cell Line, Tumor (PMID 26022396)
- Heptachlor inhibits the reaction [Estradiol results in increased positive regulation of cell population proliferation], in MCF-7 Cells (PMID 28531659)
- Heptachlor results in increased positive regulation of epithelial to mesenchymal transition, in Kidney Tubules, Proximal, Epithelial Cells, Cell Line, Transformed (PMID 30719927)
- [Acetylcysteine results in increased positive regulation of glutathione biosynthetic process] inhibits the reaction [Heptachlor results in decreased abundance of Glutathione], in Kidney Tubules, Proximal, Epithelial Cells, Cell Line, Transformed (PMID 30719927)
- [Acetylcysteine results in increased positive regulation of glutathione biosynthetic process] inhibits the reaction [Heptachlor results in increased abundance of Reactive Oxygen Species], in Kidney Tubules, Proximal, Epithelial Cells, Cell Line, Transformed (PMID 30719927)
- Heptachlor results in increased positive regulation of intracellular estrogen receptor signaling pathway, in Ovary, Cell Line, Tumor (PMID 26139245)
- Heptachlor results in increased positive regulation of intracellular estrogen receptor signaling pathway, in Osteoblasts, Cell Line, Tumor (PMID 26022396)
- Heptachlor results in increased positive regulation of protein localization to nucleus, in Kidney Tubules, Proximal, Epithelial Cells, Cell Line, Transformed (PMID 30719927)
- [Heptachlor results in increased positive regulation of protein localization to nucleus] which affects the localization of SMAD2 protein modified form, in Kidney Tubules, Proximal, Epithelial Cells, Cell Line, Transformed (PMID 30719927)
- [Heptachlor results in increased positive regulation of protein localization to nucleus] which affects the localization of SMAD3 protein modified form, in Kidney Tubules, Proximal, Epithelial Cells, Cell Line, Transformed (PMID 30719927)
- Heptachlor results in increased positive regulation of reactive oxygen species biosynthetic process, in Kidney Tubules, Proximal, Epithelial Cells, Cell Line, Transformed (PMID 30719927)
- Heptachlor results in decreased progesterone receptor signaling pathway, in Osteoblasts, Cell Line, Tumor (PMID 26022396)
- [Heptachlor results in decreased progesterone receptor signaling pathway] which results in decreased susceptibility to 16 alpha-ethyl-21-hydroxy-19-nor-4-pregnene-3,20-dione, in Osteoblasts, Cell Line, Tumor (PMID 26022396)
- Heptachlor results in decreased respiratory electron transport chain, in Kidney Tubules, Proximal, Cells, Cultured, Mitochondria (PMID 25926417)
